Organism: Brucella melitensis biotype 2 (strain ATCC 23457)

Member: Acyl carrier protein, gene acpP (BMEA_A0495), UniProt C0RHG7
  Location: Cytoplasm
  Function: Carrier of the growing fatty acid chain in fatty acid biosynthesis.
  Evidence for the pathway: by sequence model
Member: 3-hydroxydecanoyl-[acyl-carrier-protein] dehydratase, gene fabA (BMEA_A2233), UniProt C0RG54, EC 4.2.1.59, 5.3.3.14
  a (3R)-hydroxyacyl-[ACP] = a (2E)-enoyl-[ACP] + H2O [RHEA:13097]
  (3R)-hydroxydecanoyl-[ACP] = (2E)-decenoyl-[ACP] + H2O [RHEA:41860]
  (2E)-decenoyl-[ACP] = (3Z)-decenoyl-[ACP] [RHEA:23568]
  Location: Cytoplasm
  Function: Necessary for the introduction of cis unsaturation into fatty acids. Catalyzes the dehydration of (3R)-3-hydroxydecanoyl-ACP to E-(2)-decenoyl-ACP and then its isomerization to Z-(3)-decenoyl-ACP. Can catalyze the dehydratase reaction for beta-hydroxyacyl-ACPs with saturated chain lengths up to 16:0, being most active on intermediate chain length.
  Evidence for the pathway: by sequence model
Member: Beta-ketoacyl-[acyl-carrier-protein] synthase III, gene fabH (BMEA_A0815), UniProt C0RIB3, EC 2.3.1.180
  malonyl-[ACP] + acetyl-CoA + H(+) = 3-oxobutanoyl-[ACP] + CO2 + CoA [RHEA:12080]
  Location: Cytoplasm
  Function: Catalyzes the condensation reaction of fatty acid synthesis by the addition to an acyl acceptor of two carbons from malonyl-ACP. Catalyzes the first condensation reaction which initiates fatty acid synthesis and may therefore play a role in governing the total rate of fatty acid production. Possesses both acetoacetyl-ACP synthase and acetyl transacylase activities. Its substrate specificity determines the biosynthesis of branched-chain and/or straight-chain of fatty acids.
  Evidence for the pathway: by sequence model

Pathway: fatty acid biosynthesis (lipid metabolism) in Brucella melitensis biotype 2 (strain ATCC 23457).
